Pathway figure: Hypomethylating Chemotherapeutic Agents as Therapy for Myelodysplastic Syndromes and Prevention of Acute Myeloid Leukemia
Paper: Hypomethylating Chemotherapeutic Agents as Therapy for Myelodysplastic Syndromes and Prevention of Acute Myeloid Leukemia. Vincent G. Sorrentino, et al. Pharmaceuticals (Basel). 2021 Jul;14(7):641. PMC8308509, F3
Candidate Homo sapiens genes, from OCR of the figure and alias matching: XIAP, UBE2V2, PRKDC, MCM4, SP1, DNMT1, IGF1, HGF
Candidate Mus musculus genes, from OCR of the figure and alias matching: oh, Xiap, 20S, Ube2v2, Prkdc, Mcm4, Sp1, Dnmt1, Hgf

Caption: Cellular and epigenetic mechanisms of bortezomib in hematological malignancies. (A) Chemical structure of Bortezomib. (B) After entering the cell, bortezomib interacts with the 20S catalytic core of the proteasome, rendering the core’s β1 and β5 subunits inactive. (C) This proteosome inactivation interrupts the NF-kB pathway. In a malignant cell with unhindered proteasomal function, NF-kB’s inhibitory molecule, IkB, is degraded by the proteasome. Thus, in its active form, unbound NF-kB is free to enter the nucleus and activate transcription of genes that support survival and proliferation of malignant cells by upregulating the expression of cell adhesion molecules (i.e., VLA-4, VLA-5, ICAM), angiogenesis promoting factors (i.e., VEGFs, angioprotein-1, MCP1), anti-apoptotic enzymes (i.e., Bcl-2, Bcl-XL, cIAP, XIAP, FLIP), and various signaling molecules/receptors (i.e., IL-6, TGFβ, TNFα, IGF-1, SDF-1, HGF). Bortezomib-mediated loss of proteasomal function, keeps NF-kB bound to its inhibitor (IKB) and prevents its nuclear entry. Consequently, the inactive form of NF-kB—unable to enter the nucleus—disables Sp1-mediated transcriptional activation of DNMT1 gene. Under normal conditions, functional interaction between NF-kB and Sp1 activates transcription of DNMT1 gene, resulting in DNA hypermethylation. Bortezomib-mediated inhibition of NF-kB pathway decreases DNMT1 expression leading to hypomethylation of a tumor suppressor gene PDKLIM4 (PDZ and LIM domain 4). Mechanisms underlying bortezomib-mediated regulation of epigenetic pathways and gene targets are under investigation. By mechanisms yet to be determined, bortezomib can potentiate the transcription factor CCAAT/enhancer binding protein delta (CEBPD) leading to the upregulation of miRNAs (miR744, miR3154, miR3162) capable of repressing the expression of the oncogenes UBE2V2 (ubiquitin conjugating enzyme E2 V2), PRKDC (protein kinase DNA-activated catalytic subunit), and MCM4 (minichromosome maintenance complex component 4). Despite remaining mechanistic questions, bortezomib can block cellular pathways to facilitate malignant growth and alter DNA methylation, and thereby a treatment for hematological malignancies.
